# TCTA
Organism: Homo sapiens
Identifier: P57738
Protein name: T-cell leukemia translocation-altered gene protein

Regulation collected from pathway and interaction resources:
- AR (Androgen receptor) regulates transcription of TCTA [HTRIdb; PMID 20610535]
- Binding partners, no direction known: SMAD4 [HPRD, SPIKE; PMID 15231748, 16189514]

Intercellular roles and location: intracellular, transmembrane, transmembrane predicted